Ortholog: aminopeptidase B
KEGG ortholog K01260
Symbol: RNPEP
EC: 3.4.11.6

Functional classification:
KEGG Orthology (KO) > Brite Hierarchies > Protein families: metabolism > Peptidases and inhibitors
Enzymes > 3. Hydrolases > 3.4  Acting on peptide bonds (peptidases) > 3.4.11  Aminopeptidases > 3.4.11.6  aminopeptidase B
Peptidases and inhibitors > Metallo peptidases > Family M1

Genes in model organisms:
Homo sapiens (human): RNPEP
Mus musculus (house mouse): Rnpep
Rattus norvegicus (rat): Rnpep
Danio rerio (zebrafish): rnpep

References:
Draoui M et al. Expression and retinoid modulation of N-arginine dibasic convertase and an aminopeptidase-B in human neuroblastoma cell lines. J Neurooncol 31:99-106 (1997) PMID:9049835
Fukasawa KM et al. Molecular cloning and expression of rat liver aminopeptidase B. J Biol Chem 271:30731-5 (1996) PMID:8940051
